Organism: Mus musculus
Source: miRTarBase
Content: experimentally tested microRNA to target interactions; genes are those of the organism named

Repressed targets with strong evidence (1):
- Mstn (myostatin): Luciferase reporter assay; PMID 22640741

Weak evidence from HITS-CLIP聽, PMID 24038734 (1):
Osbpl10

microRNA: hsa-miR-27a-3p
